MNXR150345: N-hydroxyl-tryptamine oxidoreductase

Reaction: (E)-(indol-3-yl)acetaldehyde oxime (MNXM1364301) = N-Hydroxyl-tryptamine (MNXM5843)
Not balanced or not checked.
Compounds:
- (E)-(indol-3-yl)acetaldehyde oxime (MNXM1364301; chebi:17545), C10H10N2O, charge 0, SMILES O/N=C/CC1=CNC2=C1C=CC=C2
- N-Hydroxyl-tryptamine (MNXM5843; chebi:80959), C10H12N2O, charge 0, SMILES ONCCC1=CNC2=CC=CC=C12
EC numbers: 2.5.1.-

The same reaction in each source database:
- KEGG R08605 (N-hydroxyl-tryptamine oxidoreductase): N-Hydroxyl-tryptamine <=> Indole-3-acetaldehyde oxime
- ModelSEED rxn14001 (N-hydroxyl-tryptamine oxidoreductase; R08605): N-Hydroxyl-tryptamine = 2 H+ + 3-Indoleacetaldoxime
- ModelSEED rxn32170 (N-hydroxyl-tryptamine oxidoreductase; rxn1084_r): N-Hydroxyl-tryptamine = 2 H+ + 3-Indoleacetaldoxime
- ModelSEED rxn32173 (N-hydroxyl-tryptamine oxidoreductase; rxn1084_m): N-Hydroxyl-tryptamine = 2 H+ + 3-Indoleacetaldoxime
